Organism: Shewanellaceae
Source: RegPrecise 3
Regulator type: Transcription factor
Regulation mode: repressor
Genomes: Shewanella sp MR-4 (4 genes); Shewanella sp MR-7 (4 genes); Shewanella sp ANA-3 (4 genes); Shewanella oneidensis MR-1 (4 genes); Shewanella piezotolerans WP3 (4 genes); Shewanella denitrificans OS217 (4 genes); Shewanella frigidimarina NCIMB 400 (4 genes); Shewanella putrefaciens CN-32 (4 genes); Shewanella loihica PV-4 (4 genes); Shewanella baltica OS155 (4 genes); Shewanella amazonensis SB2B (2 genes); Shewanella sp W3-18-1 (4 genes); Shewanella woodyi ATCC 51908 (4 genes); Shewanella pealeana ATCC 700345 (4 genes); Shewanella sediminis HAW-EB3 (4 genes); Shewanella halifaxensis HAW-EB4 (4 genes)
Most common sites: TAGCTTGTATATACAAGTAA, TTACTTGTATATACAAGCTA, TAGCTTGTATTTACTTGTAT, ATACAAGTAAATACAAGCTA, ATACAAGTAAATACAAGCCA, TGGCTTGTATTTACTTGTAT

Regulated gene orthologs, most conserved first:
- hutI (Imidazolonepropionase (EC 3.5.2.7)): 16 of 16 genomes (Shewmr4_0097, Shewmr7_0092, Shewana3_0098, SO0095, swp_0131, Sden_0081, Sfri_3955, Sputcn32_0077, Shew_3759, Sbal_4254, Sama_0080, Sputw3181_4000, Swoo_4840, Spea_4171, Ssed_4449, Shal_0071)
- hutC (Histidine utilization repressor, GntR family): 16 of 16 genomes (Shewmr4_0098, Shewmr7_0093, Shewana3_0099, SO0096, swp_0132, Sden_0082, Sfri_3954, Sputcn32_0078, Shew_3758, Sbal_4253, Sama_0081, Sputw3181_3999, Swoo_4839, Spea_4170, Ssed_4448, Shal_0072)
- hutU (Urocanate hydratase (EC 4.2.1.49)): 15 of 16 genomes (Shewmr4_0099, Shewmr7_0094, Shewana3_0100, SO0097, swp_0133, Sden_0083, Sfri_3953, Sputcn32_0079, Shew_3757, Sbal_4252, Sputw3181_3998, Swoo_4838, Spea_4169, Ssed_4447, Shal_0073)
- hutH (Histidine ammonia-lyase (EC 4.3.1.3)): 15 of 16 genomes (Shewmr4_0100, Shewmr7_0095, Shewana3_0101, SO0098, swp_0134, Sden_0084, Sfri_3952, Sputcn32_0080, Shew_3756, Sbal_4251, Sputw3181_3997, Swoo_4837, Spea_4168, Ssed_4446, Shal_0074)

Regulog: HutC - Shewanellaceae
Biological process: Histidine utilization
Effector: cis-Urocanic acid
Regulator family: GntR/Others
